Relations of Homo sapiens ALG8 in HumanCyc, through Pathway Commons
Pathway Commons derived these pairs by rule from the database's reactions. Any PMIDs belong to those reactions, and may not test the pair.

ALG8 catalyses a step that follows the step catalysed by ALG5; ALG6 [PMID 10359825, 12480927, 15235028, 16007612].
ALG8 catalyses a step that precedes the step catalysed by ALG10 [PMID 9597543, 15235028, 15710750, 16007612]; ALG5; DPAGT1; DPM1 [PMID 10835346]; DPM2 [PMID 10835346]; DPM3 [PMID 10835346].
ALG8 controls consumption of dolichyl beta-D-glucosyl phosphate(1-).
ALG8 controls production of alpha-D-Glc-(1->3)-alpha-D-Glc-(1->3)-alpha-D-Man-(1->2)-alpha-D-Man-(1->2)-alpha-D-Man-(1->3)-[alpha-D-Man-(1->2)-alpha-D-Man-(1->3)-[alpha-D-Man-(1->2)-alpha-D-Man-(1->6)]-alpha-D-Man-(1->6)]-beta-D-Man-(1->4)-beta-D-GlcNAc-(1->4)-D-GlcNAc(PP-Dol)(2-); dolichyl phosphate.